dipyrromethane cofactor biosynthesis

Organism: Arabidopsis thaliana
Source: AraCyc PMN 17

Reaction steps:
1. an apo-[hydroxymethylbilane synthase]-L-cysteine + preuroporphyrinogen => a [hydroxymethylbilane synthase] ES2 intermediate + H2O (RXN-21522)
   no enzyme is linked to this step in the database
2. a [hydroxymethylbilane synthase] ES2 intermediate + porphobilinogen => a [hydroxymethylbilane synthase] ES3 intermediate + ammonium (RXN-21523)
   no enzyme is linked to this step in the database
3. a [hydroxymethylbilane synthase] ES3 intermediate + porphobilinogen => a [hydroxymethylbilane synthase] ES4 intermediate + ammonium (RXN-21524)
   no enzyme is linked to this step in the database
4. a [hydroxymethylbilane synthase] ES4 intermediate + H2O => preuroporphyrinogen + a holo-[hydroxymethylbilane synthase] (RXN-21525)
   no enzyme is linked to this step in the database

Identifier: PWY-8159
Pathway class: Enzyme Cofactor Biosynthesis
References: PMID 8687374

Summary:
Dipyrromethane is an active-site cofactor unique to EC 2.5.1.61. The cofactor is elongated by the stepwise addition of four molecules of porphobilinogen through several intermediates (ES, ES2 and ES3), generating an enzyme bound hexapyrrole (ES4). The final product, preuroporphyrinogen, is released from by a hydrolytic reaction that generates the holo-deaminase with the cofactor still resident at the active site. The dipyrromethane cofactor is not found as a free compound. It arises from preuroporphyrinogen in a process that starts with the C-alkylation of an internal L-cysteine residue (Cys-261 in Escherichia coli) of the apo-deaminase by reaction with the 1-hydroxymethyl group of preuroporphyrinogen. This alkylation does not generate the cofactor but the ES2 intermediate. Thus the cofactor is generated only after the enzyme has added two more pyrrole units to form the hexapyrrole, followed by release of preuroporphyrinogen [PMID 8687374]. The nucleotide sequences of genes encoding the deaminases from bacterial, plant and animal sources show considerable conservation in the deduced protein sequences, suggesting that all deaminases employ a similar mechanism to generate the cofactor [PMID 8687374].
